EC 4.2.1.8: mannonate dehydratase

Other names: altronate hydrolase; D-mannonate hydro-lyase; mannonic hydrolase
Class: Lyases (EC 4.-.-.-) > Carbon-oxygen lyases (EC 4.2.-.-) > Hydro-lyases (EC 4.2.1.-)
Reaction catalysed:
- D-mannonate = 2-dehydro-3-deoxy-D-gluconate + H2O
Rhea reactions: D-mannonate = 2-dehydro-3-deoxy-D-gluconate + H2O (RHEA:20097)
Cofactors recorded on its proteins: Fe(2+) (126), Mn(2+) (126), Mg(2+) (20)
Pathways recorded on its proteins:
- Carbohydrate metabolism; pentose and glucuronate interconversion (134)

Swiss-Prot proteins (146 in 135 organisms):
- Agrobacterium fabrum (strain C58 / ATCC 33970) (Agrobacterium tumefaciens (strain C58)): uxuA1 (Q8UAW0), uxuA2 (Q8UA46)
- Bacillus licheniformis (strain ATCC 14580 / DSM 13 / JCM 2505 / CCUG 7422 / NBRC 12200 / NCIMB 9375 / NCTC 10341 / NRRL NRS-1264 / Gibson 46): uxuA1 (Q65L04), uxuA2 (Q65IW0)
- Bacillus subtilis (strain 168): uxuA (O34346)
- Bacteroides fragilis (strain ATCC 25285 / DSM 2151 / CCUG 4856 / JCM 11019 / LMG 10263 / NCTC 9343 / Onslow / VPI 2553 / EN-2): uxuA (Q5LIV6)
- Bacteroides fragilis (strain YCH46): uxuA (Q650A0)
- Bacteroides thetaiotaomicron (strain ATCC 29148 / DSM 2079 / JCM 5827 / CCUG 10774 / NCTC 10582 / VPI-5482 / E50): uxuA (Q8A7U2)
- Brachyspira hyodysenteriae (strain ATCC 49526 / WA1): uxuA (C0QWB0)
- Brucella canis (strain ATCC 23365 / NCTC 10854 / RM-666): uxuA (A9MCA1)
- Brucella melitensis biotype 1 (strain ATCC 23456 / CCUG 17765 / NCTC 10094 / 16M): uxuA (Q8YCQ4)
- Brucella melitensis biotype 2 (strain ATCC 23457): uxuA (C0RLW2)
- Brucella suis (strain ATCC 23445 / NCTC 10510): uxuA (A9WZA3)
- Brucella suis biovar 1 (strain 1330): uxuA (Q8FVM2)
- Burkholderia cenocepacia (strain ATCC BAA-245 / DSM 16553 / LMG 16656 / NCTC 13227 / J2315 / CF5610) (Burkholderia cepacia (strain J2315)): uxuA (B4EKS2)
- Burkholderia lata (strain ATCC 17760 / DSM 23089 / LMG 22485 / NCIMB 9086 / R18194 / 383): uxuA (Q396Y9)
- Caulobacter sp. (strain K31): Caul_1427 (B0T0B1), Caul_1835 (B0T4L2)
- Caulobacter vibrioides (strain ATCC 19089 / CIP 103742 / CB 15) (Caulobacter crescentus): CC_2812 (Q9A4L8), CC_0532 (Q9AAR4)
- Cellvibrio japonicus (strain Ueda107) (Pseudomonas fluorescens subsp. cellulosa): rspA (B3PDB1)
- Chromohalobacter israelensis (strain ATCC BAA-138 / DSM 3043 / CIP 106854 / NCIMB 13768 / 1H11) (Chromohalobacter salexigens): manD (Q1QT89), uxuA (Q1QT83)
- Clostridium acetobutylicum (strain ATCC 824 / DSM 792 / JCM 1419 / IAM 19013 / LMG 5710 / NBRC 13948 / NRRL B-527 / VKM B-1787 / 2291 / W): uxuA (Q97JF4)
- Clostridium perfringens (strain 13 / Type A): uxuA (Q8XP15)
- Cronobacter sakazakii (strain ATCC BAA-894) (Enterobacter sakazakii): uxuA (A7MLL8)
- Cupriavidus taiwanensis (strain DSM 17343 / BCRC 17206 / CCUG 44338 / CIP 107171 / LMG 19424 / R1) (Ralstonia taiwanensis (strain LMG 19424)): uxuA (B3R1A0)
- Cutibacterium acnes (strain DSM 16379 / KPA171202) (Propionibacterium acnes): uxuA (Q6A5D2)
- Edwardsiella ictaluri (strain 93-146): uxuA (C5BG25)
- Endomicrobium trichonymphae: uxuA (B1GZ70)
- Enterobacter sp. (strain 638): Ent638_1932 (A4WA78), uxuA (A4WCK2)
- Enterococcus faecalis (strain ATCC 700802 / V583): uxuA (Q82ZC9)
- Escherichia albertii (strain TW07627): rspA (B1ELW6)
- Escherichia coli (strain 55989 / EAEC): uxuA (B7LDX2)
- Escherichia coli (strain ATCC 8739 / DSM 1576 / NBRC 3972 / NCIMB 8545 / WDCM 00012 / Crooks): uxuA (B1ISA3)
- Escherichia coli (strain K12 / MC4100 / BW2952): uxuA (C4ZT10)
- Escherichia coli (strain K12): uxuA (P24215)
- Escherichia coli (strain MS 21-1): rspA (D8ADB5)
- Escherichia coli (strain SE11): uxuA (B6I2K2)
- Escherichia coli (strain SMS-3-5 / SECEC): uxuA (B1LDQ8)
- Escherichia coli (strain UTI89 / UPEC): uxuA (Q1R2J3)
- Escherichia coli O127:H6 (strain E2348/69 / EPEC): uxuA (B7UQW0)
- Escherichia coli O139:H28 (strain E24377A / ETEC): uxuA (A7ZVL9)
- Escherichia coli O157:H7: uxuA (Q8XEG9)
- Escherichia coli O157:H7 (strain EC4115 / EHEC): uxuA (B5Z3R0)
- Escherichia coli O17:K52:H18 (strain UMN026 / ExPEC): uxuA (B7NGX8)
- Escherichia coli O1:K1 / APEC: uxuA (A1AJI8)
- Escherichia coli O45:K1 (strain S88 / ExPEC): uxuA (B7MML2)
- Escherichia coli O6:H1 (strain CFT073 / ATCC 700928 / UPEC): rspA (Q8FHC7), uxuA (P0A4R9)
- Escherichia coli O6:K15:H31 (strain 536 / UPEC): uxuA (Q0T8Y5)
- Escherichia coli O7:K1 (strain IAI39 / ExPEC): uxuA (B7NV92)
- Escherichia coli O8 (strain IAI1): uxuA (B7LXN0)
- Escherichia coli O81 (strain ED1a): uxuA (B7MT80)
- Escherichia coli O9:H4 (strain HS): uxuA (A8A847)
- Escherichia fergusonii (strain ATCC 35469 / DSM 13698 / CCUG 18766 / IAM 14443 / JCM 21226 / LMG 7866 / NBRC 102419 / NCTC 12128 / CDC 0568-73): uxuA (B7LQG3)
- Flavobacterium johnsoniae (strain ATCC 17061 / DSM 2064 / JCM 8514 / BCRC 14874 / CCUG 350202 / NBRC 14942 / NCIMB 11054 / UW101) (Cytophaga johnsonae): uxuA (A5FC71)
- Geobacillus stearothermophilus (Bacillus stearothermophilus): uxuA (Q9ZFL7)
- Geobacillus thermodenitrificans (strain NG80-2): uxuA (A4IP74)
- Haemophilus influenzae (strain 86-028NP): uxuA (Q4QPI9)
- Haemophilus influenzae (strain ATCC 51907 / DSM 11121 / KW20 / Rd): uxuA (P44488)
- Haemophilus influenzae (strain PittEE): uxuA (A5UB85)
- Haemophilus influenzae (strain PittGG): uxuA (A5UFM4)
- Halalkalibacterium halodurans (strain ATCC BAA-125 / DSM 18197 / FERM 7344 / JCM 9153 / C-125) (Bacillus halodurans): uxuA1 (Q9KDZ8), uxuA2 (Q9KEZ3)
- Halomonas elongata (strain ATCC 33173 / DSM 2581 / NBRC 15536 / NCIMB 2198 / 1H9): rspA (E1V4Y0)
- Histophilus somni (strain 129Pt) (Haemophilus somnus): uxuA (Q0I586)
- Histophilus somni (strain 2336) (Haemophilus somnus): uxuA (B0URI0)
- Lachnoclostridium phytofermentans (strain ATCC 700394 / DSM 18823 / ISDg) (Clostridium phytofermentans): uxuA (A9KMJ6)
- Lactococcus lactis subsp. cremoris (strain MG1363): uxuA (A2RJK2)
- Lactococcus lactis subsp. lactis (strain IL1403) (Streptococcus lactis): uxuA (Q9CF50)
- Levilactobacillus brevis (strain ATCC 367 / BCRC 12310 / CIP 105137 / JCM 1170 / LMG 11437 / NCIMB 947 / NCTC 947) (Lactobacillus brevis): uxuA (Q03U06)
- Mannheimia succiniciproducens (strain KCTC 0769BP / MBEL55E): uxuA (Q65V66)
- Marinomonas sp. (strain MWYL1): Mmwyl1_0037 (A6VRA1), uxuA (A6VZ12)
- Mesorhizobium japonicum (strain LMG 29417 / CECT 9101 / MAFF 303099) (Mesorhizobium loti (strain MAFF 303099)): uxuA (Q987X5)
- Moorella thermoacetica (strain ATCC 39073 / JCM 9320): uxuA (Q2RLC8)
- Musicola paradisiaca (strain Ech703) (Dickeya paradisiaca) (Dickeya dadantii): Dd703_0947 (C6CBG9)
- Novosphingobium aromaticivorans (strain ATCC 700278 / DSM 12444 / CCUG 56034 / CIP 105152 / NBRC 16084 / F199): manD (A4XF23)
- Oceanobacillus iheyensis (strain DSM 14371 / CIP 107618 / JCM 11309 / KCTC 3954 / HTE831): uxuA (Q8EL21)
- Paraburkholderia phytofirmans (strain DSM 17436 / LMG 22146 / PsJN) (Burkholderia phytofirmans): uxuA (B2TGB8)
- Pectobacterium atrosepticum (strain SCRI 1043 / ATCC BAA-672) (Erwinia carotovora subsp. atroseptica): uxuA (Q6D882)
- Pectobacterium carotovorum subsp. carotovorum (strain PC1): PC1_0802 (C6D9S0), uxuA (C6DAZ5)
- Photobacterium profundum (strain SS9): uxuA (Q6LG56)
- Photorhabdus laumondii subsp. laumondii (strain DSM 15139 / CIP 105565 / TT01) (Photorhabdus luminescens subsp. laumondii): uxuA (Q7N9Y1)
- Psychromonas ingrahamii (strain DSM 17664 / CCUG 51855 / 37): uxuA (A1SR92)
- Rhizobium meliloti (strain 1021) (Ensifer meliloti) (Sinorhizobium meliloti): uxuA (Q92WB5)
- Rhizorhabdus wittichii (strain DSM 6014 / CCUG 31198 / JCM 15750 / NBRC 105917 / EY 4224 / RW1) (Sphingomonas wittichii): Swit_1693 (A5V6Z0)
- Saccharophagus degradans (strain 2-40 / ATCC 43961 / DSM 17024): uxuA (Q21L94)
- Salmonella agona (strain SL483): uxuA (B5F621)
- Salmonella arizonae (strain ATCC BAA-731 / CDC346-86 / RSK2980): uxuA (A9MQM1)
- Salmonella choleraesuis (strain SC-B67): uxuA (Q57JY0)
- Salmonella dublin (strain CT_02021853): uxuA (B5FUZ9)
- Salmonella enteritidis PT4 (strain P125109): uxuA (B5QYB0)
- Salmonella gallinarum (strain 287/91 / NCTC 13346): rspA (B5RAG0), uxuA (B5RE94)
- Salmonella heidelberg (strain SL476): uxuA (B4THM6)
- Salmonella newport (strain SL254): uxuA (B4T5P6)
- Salmonella paratyphi A (strain AKU_12601): uxuA (B5BFU8)
- Salmonella paratyphi A (strain ATCC 9150 / SARB42): uxuA (Q5PMP2)
- Salmonella paratyphi B (strain ATCC BAA-1250 / SPB7): uxuA (A9N4U5)
- Salmonella paratyphi C (strain RKS4594): uxuA (C0PYB4)
- Salmonella schwarzengrund (strain CVM19633): uxuA (B4TVB1)
- Salmonella typhi: uxuA (P0A2M8)
- Salmonella typhimurium (strain LT2 / SGSC1412 / ATCC 700720): uxuA (P0A2M7)
- Serratia proteamaculans (strain 568): uxuA (A8GGU6)
- Shigella boydii serotype 18 (strain CDC 3083-94 / BS512): uxuA (B2TYW4)
- Shigella boydii serotype 4 (strain Sb227): uxuA (Q31T20)
- Shigella flexneri: uxuA (P0A4S0)
- Shigella flexneri serotype 5b (strain 8401): uxuA (Q0SXM7)
- Shigella sonnei (strain Ss046): uxuA (Q3YU59)
- Shouchella clausii (strain KSM-K16) (Alkalihalobacillus clausii): uxuA (Q5WKD5)
- Sorangium cellulosum (strain So ce56) (Polyangium cellulosum (strain So ce56)): uxuA (A9EVN4)
- Sphingomonas sp. (strain SKA58): SKA58_08619 (Q1NAJ2)
- Staphylococcus haemolyticus (strain JCSC1435): uxuA (Q4L321)
- Streptococcus agalactiae serotype III (strain NEM316): uxuA (Q8E6A2)
- Streptococcus agalactiae serotype Ia (strain ATCC 27591 / A909 / CDC SS700): uxuA (Q3K203)
- Streptococcus agalactiae serotype V (strain ATCC BAA-611 / 2603 V/R): uxuA (Q8E0M8)
- Streptococcus equi subsp. zooepidemicus (strain MGCS10565): uxuA (B4U238)
- Streptococcus pneumoniae (strain 70585): uxuA (C1CAV6)
- Streptococcus suis (strain 05ZYH33): uxuA (A4VVI4)
- Streptococcus suis (strain 98HAH33): uxuA (A4W1U2)
- Streptococcus uberis (strain ATCC BAA-854 / 0140J): uxuA (B9DSL8)
- Streptomyces sp. (strain SPB78): SSLG_02014 (D9UNB2)
- Thermotoga maritima (strain ATCC 43589 / DSM 3109 / JCM 10099 / NBRC 100826 / MSB8): uxuA (Q9WXS4)
- Thermotoga neapolitana: uxuA (Q60040)
- Thermotoga neapolitana (strain ATCC 49049 / DSM 4359 / NBRC 107923 / NS-E): uxuA (B9K767)
- Thermotoga petrophila (strain ATCC BAA-488 / DSM 13995 / JCM 10881 / RKU-1): uxuA (A5IL01)
- Thermotoga sp. (strain RQ2): uxuA (B1LA82)
- Tolumonas auensis (strain DSM 9187 / NBRC 110442 / TA 4): uxuA (C4LCH1)
- Vibrio parahaemolyticus serotype O3:K6 (strain RIMD 2210633): uxuA (Q87FH9)
- Vibrio vulnificus (strain CMCP6): uxuA (Q8D562)
- Vibrio vulnificus (strain YJ016): uxuA (Q7MBZ9)
- Xanthomonas oryzae pv. oryzicola (strain BLS256): XOC_4468 (G7TAD9)
- Yersinia enterocolitica serotype O:8 / biotype 1B (strain NCTC 13174 / 8081): uxuA (A1JLS2)
- Yersinia pestis: uxuA (Q8ZGK8)
- Yersinia pestis (strain Pestoides F): uxuA (A4TNC6)
- Yersinia pestis bv. Antiqua (strain Angola): uxuA (A9R4P9)
- Yersinia pestis bv. Antiqua (strain Antiqua): uxuA (Q1C9A6)
- Yersinia pestis bv. Antiqua (strain Nepal516): uxuA (Q1CG57)
- Yersinia pseudotuberculosis serotype I (strain IP32953): uxuA (Q66CT7)
- Yersinia pseudotuberculosis serotype IB (strain PB1/+): uxuA (B2K9G8)
- Yersinia pseudotuberculosis serotype O:1b (strain IP 31758): uxuA (A7FK86)
- Yersinia pseudotuberculosis serotype O:3 (strain YPIII): uxuA (B1JS28)
